# G6PD
Type: protein
Organism: Homo sapiens
Identifier: P11413
Protein name: Glucose-6-phosphate 1-dehydrogenase

Curated causal relations that act on it:
- SIRT5 (NAD-dependent protein deacylase sirtuin-5, mitochondrial) up-regulates the activity of G6PD by catalytic activity.
  Evidence (PMID 27113762; Homo sapiens): Here, we report that SIRT5 desuccinylates and deglutarylates isocitrate dehydrogenase 2 (IDH2) and glucose-6-phosphate dehydrogenase (G6PD), respectively, and thus activates both NADPH-producing enzymes.
- OGT (UDP-N-acetylglucosamine--peptide N-acetylglucosaminyltransferase 110 kDa subunit) up-regulates the activity of G6PD by glycosylation at Ser84 (VADIRKQsEPFFKAT).
  Evidence (PMID 26399441; Homo sapiens, HEK-293 cell): O-GlcNAcylation of G6PD promotes the pentose phosphate pathway and tumor growth O-GlcNAcylation of G6PD activates enzyme activity G6PD is dynamically modified by O-GlcNAc at serine 84 In cells, a single set of antagonistic enzymes-O-GlcNAc transferase (OGT) and O-GlcNAc hydrolase are responsible for the addition and removal of GlcNAc moiety, respectively.
- CSNK2A1 (Casein kinase II subunit alpha) up-regulates the activity of G6PD by phosphorylation at Thr145 (FYLALPPtVYEAVTK).
  Evidence (PMID 37478541; Homo sapiens, BEAS-2B cell): CK2 phosphorylates G6PD T145 under ionizing radiation
- MAP3K14 (Mitogen-activated protein kinase kinase kinase 14) up-regulates the activity of G6PD by phosphorylation at Ser40 (IFIIMGAsGDLAKKK).
  Evidence (PMID 33398181; Homo sapiens, HEK-293 cell): Mass spectrometry identified four serine residues of G6PD phosphorylated by NIK (Extended Data Fig. 8f). All of these serines, except S278, are conserved between human and mouse G6PD proteins. In transfected cells, NIK stimulated G6PD activity, which was not affected by S8A or S486A mutation but abolished by S40A mutation (Extended Data Fig. 8g).
- PLK1 (Serine/threonine-protein kinase PLK1) up-regulates the activity of G6PD by phosphorylation at Thr466 (REAWRIFtPLLHQIE), Thr406 (AVYTKMMtKKPGMFF).
  Evidence (PMID 29138396; Homo sapiens, HEK-293 cell): We find that Plk1 interacts with and directly phosphorylates glucose-6-phosphate dehydrogenase (G6PD). By activating G6PD through promoting the formation of its active dimer, Plk1 increases PPP flux and directs glucose to the synthesis of macromolecules. the kinase domain of Plk1 phosphorylates T406, T466 of G6PD
- PRKCD (Protein kinase C delta type) up-regulates G6PD by phosphorylation at Thr236 (NIACVILtFKEPFGT), Ser180 (FGRDLQSsDRLSNHI).
  Evidence (PMID 20649491; Homo sapiens, smooth muscle): A pkc activator, significantly increased g6pd phosphorylation and activity, whereas single (s210a, t266a) and double (s210a/t266a) mutations at sites flanking the g6pd active site significantly inhibited phosphorylation, shifted the isoelectric point, and reduced enzyme activity.
- SRC (Proto-oncogene tyrosine-protein kinase Src) up-regulates the activity of G6PD by phosphorylation at Tyr112 (NSYVAGQyDDAASYQ).
  Evidence (PMID 33686238; in vitro): Here, we show that tyrosine kinase c-Src interacts with and phosphorylates G6PD at Tyr 112. This phosphorylation enhances catalytic activity of G6PD by dramatically decreasing its Km value and increasing its Kcat value for substrate glucose-6-phosphate.
- NFE2L2 (Nuclear factor erythroid 2-related factor 2) increases the expression of G6PD by transcriptional regulation (indirect).
  Evidence (PMID 22789539; Homo sapiens): We identified six genes involved in the PPP and NADPH production pathways as direct targets of Nrf2. To identify the target genes of NRF2 responsible for cell proliferation, we performed microarray analysis in A549 cells treated with NRF2 siRNA or control siRNA. We used three independent NRF2 siRNAs and selected genes whose expression levels were reduced to less than 66.7% of that of the control sample by all three siRNAs to minimize off-target effects (Table S1). In addition to the typical target genes of NRF2 encoding detoxifying enzymes and antioxidant proteins (cytoprotective genes), genes whose products are involved in the PPP (glucose-6-phosphate dehydrogenase [G6PD], phosphogluconate dehydrogenase [PGD], transketolase [TKT], and transaldolase 1 [TALDO1]) and de novo nucleotide synthesis (phosphoribosyl pyrophosphate amidotransferase [PPAT] and methylenetetrahydrofolate dehydrogenase 2 [MTHFD2]) were decreased by the NRF2 knockdown (Figure 1B). Genes encoding enzymes for NADPH synthesis (malic enzyme 1 [ME1] and isocitrate dehydrogenase 1 [IDH1]) were also decreased (Figure 1B). We also confirmed the reduction of the enzyme proteins encoded by these genes in the NRF2-knockdown cells (Figure 1C).
- TP53 (Cellular tumor antigen p53) down-regulates the activity of G6PD by binding.
  Evidence (PMID 21336310; Homo sapiens, U2-OS cell, HCT-116 cell): The p53 protein binds to glucose-6-phosphate dehydrogenase (G6PD), the first and rate-limiting enzyme of the PPP, and prevents the formation of the active dimer.
- OGA (Protein O-GlcNAcase) down-regulates the activity of G6PD by deglycosylation at Ser84 (VADIRKQsEPFFKAT).
  Evidence (PMID 26399441; Homo sapiens): O-GlcNAcylation of G6PD promotes the pentose phosphate pathway and tumor growth O-GlcNAcylation of G6PD activates enzyme activity G6PD is dynamically modified by O-GlcNAc at serine 84 In cells, a single set of antagonistic enzymes-O-GlcNAc transferase (OGT) and O-GlcNAc hydrolase are responsible for the addition and removal of GlcNAc moiety, respectively.